MNXR201381: reaction in the MetaNetX namespace

Reaction: 2-oxoglutarate (MNXM1368744) + clavatol (MNXM1376292) + O2 (MNXM735438) = hydroxyclavatol (MNXM1376293) + CO2 (MNXM13) + succinate (MNXM25)
Mass and charge balanced.
Compounds:
- 2-oxoglutarate (MNXM1368744; chebi:16810), C5H4O5, charge -2, SMILES O=C([O-])CCC(=O)C(=O)[O-]
- clavatol (MNXM1376292; chebi:188925), C10H12O3, charge 0, SMILES CC(=O)C1=CC(C)=C(O)C(C)=C1O
- O2 (MNXM735438; chebi:15379), O2, charge 0, SMILES O=O
- hydroxyclavatol (MNXM1376293; chebi:188926), C10H12O4, charge 0, SMILES CC(=O)C1=CC(C)=C(O)C(CO)=C1O
- CO2 (MNXM13; chebi:16526), CO2, charge 0, SMILES O=C=O
- succinate (MNXM25; chebi:30031), C4H4O4, charge -2, SMILES O=C([O-])CCC(=O)[O-]

The same reaction in each source database:
- Rhea 70079: clavatol + 2-oxoglutarate + O2 = hydroxyclavatol + succinate + CO2
